(2E,6E)-farnesyl diphosphate = beta-acoradiene + diphosphate
Rhea reaction RHEA:68520

Left side:
- (2E,6E)-farnesyl diphosphate [2-trans,6-trans-farnesyl diphosphate(3−)]: CHEBI:175763; formula C15H25O7P2, charge -3; SMILES CC(C)=CCC/C(C)=C/CC/C(C)=C/COP(=O)([O-])OP(=O)([O-])[O-]
Right side:
- beta-acoradiene [β-acoradiene]: CHEBI:172925; formula C15H24, charge 0; SMILES C=C(C)[C@@H]1CC[C@@H](C)[C@@]12CC=C(C)CC2
- diphosphate [diphosphate(3−)]: CHEBI:33019; formula HO7P2, charge -3; SMILES O=P([O-])([O-])OP(=O)([O-])O
Reaction SMILES (left to right): CC(C)=CCC/C(C)=C/CC/C(C)=C/COP(=O)([O-])OP(=O)([O-])[O-]>>C=C(C)[C@@H]1CC[C@@H](C)[C@@]12CC=C(C)CC2.O=P([O-])([O-])OP(=O)([O-])O
Status: approved, chemically balanced.
Gene Ontology function: GO:0102882 beta-acoradiene synthase activity
Cross-references: MetaCyc RXN-8423

Enzymes curated in Swiss-Prot (3 proteins, 2 organisms):
- Arabidopsis thaliana (Mouse-ear cress): BS, Alpha-barbatene synthase (Q4KSH9; physiological direction left-to-right; experimental; PMID:15918888)
- Solanum habrochaites (Wild tomato) (Lycopersicon hirsutum): TPS14a, Sesquiterpene synthase 14a (G8H5M9; physiological direction left-to-right; experimental; PMID:21818683); TPS14b, Sesquiterpene synthase 14b (G8H5N1; physiological direction left-to-right; experimental; PMID:21818683)

Literature: PMID:21818683
